Pathway figure: Crosstalk between microRNAs and the Wnt/Beta-catenin signaling pathway in cancer
Paper: The crosstalk between microRNAs and the Wnt/β-catenin signaling pathway in cancer. Yin Peng, et al. Oncotarget. 2017 Feb 21;8(8):14089-14106. PMC5355165, F1
Possible Homo sapiens genes, matched automatically to the figure's text: MIR372, MIR603, MIR613, MIR513C, MIR610, MIR544A, CTNNB1, MIR1290, APC, MIR1229, MIR224, MIR548B, RUNX3, BCL9, MIR612, CCND1, IGF2
Possible Mus musculus genes, matched automatically to the figure's text: Mir493, Mir218, Ctnnb1, Apc, Runx3, Bcl9, Ccnd1

Caption: MiRs activate or inhibit canonical Wnt pathway at multiple levels by targeting Wnt ligands/receptors and ligands/receptors associated proteins, β-catenin, β-catenin interacting complex, Wnt pathway transcription factors, multiple Wnt signaling pathway components and components in other signaling pathways.
